Cytochrome P450 2D6 (gene CYP2D6, UniProt Q6NWU0, HMDBP09335, locus 22q13.1); also called SubName: Cytochrome P450, family 2, subfamily D, polypeptide 6

Organism: Homo sapiens
Type: enzyme
General function: Involved in monooxygenase activity
Domains: p450 (PF00067)

Reactions:
RH+reduced flavoprotein + Oxygen = ROH+oxidized flavoprotein + Water (experimental data)

Associated metabolites:
Androstenedione; Formic acid; Estrone; Estradiol; NADP; NADPH; Testosterone; Linoleic acid; Arachidonic acid; Parathion; Oxygen; Formaldehyde; Caffeine; all-trans-Retinoic acid; Paraxanthine; Valproic acid; Water; 5,6-Epoxy-8,11,14-eicosatrienoic acid; 8,9-Epoxyeicosatrienoic acid; Testosterone sulfate; Heme; Hydrogen sulfide; 19-Hydroxyandrost-4-ene-3,17-dione; 7a-Hydroxytestosterone; 19-Oxotestosterone; 6-Hydroxymelatonin; 15(S)-HPETE; 14,15-Epoxy-5,8,11-eicosatrienoic acid; 11,12-Epoxyeicosatrienoic acid; 16(R)-HETE; 11,12,15-THETA; 11H-14,15-EETA; 11,14,15-THETA; 9,10-Epoxyoctadecenoic acid; 12,13-EpOME; Codeine; Citalopram; 15H-11,12-EETA; 19-Oxoandrost-4-ene-3,17-dione; 19-Hydroxytestosterone; 19(S)-HETE

Gene Ontology:
Function: heme binding; monooxygenase activity; iron ion binding; electron carrier activity; oxidoreductase activity; oxidoreductase activity, acting on paired donors, with incorporation or reduction of molecular oxygen, reduced flavin or flavoprotein as one donor, and incorporation of one atom of oxygen; transition metal ion binding; ion binding; catalytic activity; binding; metal ion binding; cation binding
Process: oxidation reduction; metabolic process

References:
PMID 15489334